Pathway figure: Fructose metabolism in metabolic diseases
Paper: Fructose metabolism and its roles in metabolic diseases, inflammatory diseases, and cancer. Zhenhong Li, et al. Mol Biomed. 2025 Dec;6(NA). PMC12185857, F2
Possible Homo sapiens genes, matched automatically to the figure's text: DNASE2, KRAS, HRAS, NRAS, TMED7, LINC01194, GCG, GLP1R, ZGLP1, AGRP, ARTN

Caption: Fructose metabolism in metabolic diseases. Fructose is metabolized in the liver to form 1,2-diacylglycerol (DAG) and triacylglycerol (TAG), which ultimately contribute to de novo lipogenesis (DNL), as does acetyl-coenzyme A (Acetyl-CoA). Fructose intake also activates a key transcription factor, sterol regulatory element binding protein 1c (SREBP1c), which increases DNL levels. Dysregulation of lipid metabolism in hepatocytes because of high fructose intake ultimately causes metabolic dysfunction-associated fatty liver disease (MAFLD). High intake of fructose also causes hyperinsulinemia and reduces insulin sensitivity. Indirectly, fructose stimulates the secretion of glucagon-like peptide-1 (GLP-1) from L-cells, leading to increased insulin secretion. Fructose activates sweet taste receptors (TRs) and the protein kinase B/forkhead box protein O1 (Akt/FoxO1) pathway on β-cells, stimulating insulin secretion. In addition, fructose causes liver and kidney cells to accumulate more uric acid (UA), leading to hyperuricemia. Fructose can also contribute to hypertension by affecting the renal renin–angiotensin–aldosterone system (RAS), as well as insulin resistance caused by elevated UA
